Caption: KEGG pathway map showing metabolites and differentially expressed key genes identified in the “Terpenoid Backbone Biosynthesis” pathway. The fully shaded red boxes represent gene transcripts with high expression in roots of P. zeylanica. The green-colored boxes indicate transcripts with relatively higher expression in leaf of P. zeylanica. The red-colored column also indicates the biosynthesis of specific metabolic compounds at high level. This color-coded map corresponds to map00900 in the KEGG database
Paper: De novo transcriptome analysis unravels tissue-specific expression of candidate genes involved in major secondary metabolite biosynthetic pathways of Plumbago zeylanica: implication for pharmacological potential. Balachandran Karpaga Raja Sundari, et al. 3 Biotech. 2020 Jun;10(6):271. PMC7260346, F4
Pathway figure: De novo transcriptome analysis unravels tissue-specific expression of candidate genes involved in major secondary metabolite biosynthetic pathways of Plumbago zeylanica: implication for pharmacological potential
